USP6NL: pathway-derived functional interactions
Reactome functional interaction network. Organism: Homo sapiens.

- USP6NL acts on [activation, same complex, shared input] RAB5A.
- USP6NL is acted on by [activation] EGF, EGFR.
- USP6NL is functionally linked, without direction, to [same complex, shared input] ACTN4, RAB43.
- USP6NL is functionally linked, without direction, to [same complex] EPS8.
- USP6NL is functionally linked, without direction, to [shared input] ABI1, SOS1.